MNXR99622: Formate transport out via proton antiport

Reaction: PMF (MNXM01) [side 1] + formate (MNXM39) [side 2] = PMF (MNXM01) [side 2] + formate (MNXM39) [side 1]
Mass and charge balanced. Transport between compartments.

The same reaction in each source database:
- BiGG FORt3 (Formate transport out via proton antiport): H+ [cytosol] + Formate [extracellular] = Formate [cytosol] + H+ [extracellular]
- ModelSEED rxn10860 (formate transport out via proton antiport; FORt3): Formate [inside] + H+ [outside] = Formate [outside] + H+ [inside]
